Proline metabolism in an organism that the file does not name
Subsystem of OptFlux repository model iAP358, a genome-scale metabolic model of an organism that the file does not name. It holds 4 reactions.

1. proB (proB_1)
   ATP + L-glutamate => ADP + L-gamma-glutamyl 5-phosphate  (cytoplasm)

2. proA (proA_1)
   H(+) + NADPH + L-gamma-glutamyl 5-phosphate <=> NADP(+) + L-glutamate 5-semialdehyde + phosphate  (cytoplasm)

3. chem (chem_2)
   L-glutamate 5-semialdehyde <=> 1-pyrroline-5-carboxylate  (cytoplasm)

4. proC (proC_1)
   H(+) + 1-pyrroline-5-carboxylate + NADPH <=> L-proline + NADP(+)  (cytoplasm)